Organism: Mus musculus

Ligands in cell-cell communication lists:
1. Avp (Vasopressin-neurophysin 2-copeptin): listed by Baccin 2020, Cain 2020, CellChatDB v2, CellTalkDB, ConnectomeDB2025, LIANA mouse consensus, NicheNet v1, OmniPath ligrecextra, Skelly 2018, Yuzwa 2016; AVP signalling; secreted signaling; KEGG: mmu04080; inferred from the human pair; stimulation; secreted ligand; curators' verdict: not expressed; PMID 30677431, 18655872, 10519430, 10780976, 12446593, 15084136, 16158071, 7929452, 9264324, 9322919, 9459574, 9864265, 9884074, 10858434
2. Oxt (Oxytocin-neurophysin 1): listed by Baccin 2020, Cain 2020, ConnectomeDB2025, LIANA mouse consensus, NicheNet v1, OmniPath ligrecextra, Skelly 2018; inferred from the human pair; stimulation; secreted ligand; curators' verdict: not expressed; PMID 17283236, 9322919, 9884074, 16158071, 9459574, 9264324, 30737392
3. Agt (Angiotensinogen): listed by NicheNet v1; predicted
4. Anxa1 (Annexin A1): listed by NicheNet v1; predicted
5. App (Amyloid-beta precursor protein): listed by NicheNet v1; predicted
6. Cck (Cholecystokinin): listed by NicheNet v1; predicted
7. Edn1 (Endothelin-1): listed by NicheNet v1; predicted
8. Edn2 (Endothelin-2): listed by NicheNet v1; predicted
9. Edn3 (Endothelin-3): listed by NicheNet v1; predicted
10. F2 (Prothrombin): listed by NicheNet v1; predicted
11. Gast (Gastrin): listed by NicheNet v1; predicted
12. Gcg (Pro-glucagon): listed by NicheNet v1; predicted
13. Ghrl (Appetite-regulating hormone): listed by NicheNet v1; predicted
14. Gnrh1 (Progonadoliberin-1): listed by NicheNet v1; predicted
15. Grp (Gastrin-releasing peptide): listed by NicheNet v1; predicted
16. Hcrt (Hypocretin neuropeptide precursor): listed by NicheNet v1; predicted
17. Kiss1 (Metastasis-suppressor KiSS-1): listed by NicheNet v1; predicted
18. Kng1 (Kininogen-1): listed by NicheNet v1; predicted
19. Nmb (Neuromedin-B): listed by NicheNet v1; predicted
20. Nms (Neuromedin-S): listed by NicheNet v1; predicted
21. Nmu (Neuromedin-U): listed by NicheNet v1; predicted
22. Npff (Pro-FMRFamide-related neuropeptide FF): listed by NicheNet v1; predicted
23. Nps (Neuropeptide S): listed by NicheNet v1; predicted
24. Nts (Neurotensin/neuromedin N): listed by NicheNet v1; predicted
25. Pmch (Pro-MCH): listed by NicheNet v1; predicted
26. Prok1 (Prokineticin-1): listed by NicheNet v1; predicted
27. Prok2 (Prokineticin-2): listed by NicheNet v1; predicted
28. Qrfp (Orexigenic neuropeptide QRFP): listed by NicheNet v1; predicted
29. Saa1 (Serum amyloid A-1 protein): listed by NicheNet v1; predicted
30. Tac1 (Protachykinin-1): listed by NicheNet v1; predicted
31. Tac2: listed by NicheNet v1; predicted
32. Trh (Pro-thyrotropin-releasing hormone): listed by NicheNet v1; predicted
33. Uts2 (Urotensin-2): listed by NicheNet v1; predicted
34. Uts2b (Urotensin-2B): listed by NicheNet v1; predicted
35. Xcl1 (Lymphotactin): listed by NicheNet v1; predicted

Receptor: Avpr1b
Protein name: Vasopressin V1b receptor